Pathway figure: Key components involved in the regulation of activation/inactivation of the canonical or Wnt/Beta-catenin pathway
Paper: Self-Renewal and Pluripotency in Osteosarcoma Stem Cells’ Chemoresistance: Notch, Hedgehog, and Wnt/β-Catenin Interplay with Embryonic Markers. Sara R. Martins-Neves, et al. Int J Mol Sci. 2023 May;24(9). PMC10179672, F5
Candidate Homo sapiens genes, from OCR of the figure and alias matching: WNT2, APC, CTNNB1

Caption: Overview of the key components involved in the regulation of activation/inactivation of the canonical or Wnt/β-catenin pathway. Some of the drugs and natural compounds that inhibit molecular players of the Wnt/β-catenin signaling cascade are shown in red. These drugs have been tested in preclinical studies, as outlined in the main text, are in clinical trials, or are repurposed approved drugs tested in osteosarcoma with the aim of targeting Wnt pathway (see also Table 2). LRP—Low-density lipoprotein receptor-related protein, GSK-3β—Glycogen synthase kinase 3β, CKIα—Casein kinase 1α, APC—Adenomatous polyposis coli, and TCF/LEF—T-cell-specific transcription factor/Lymphoid enhancer-binding factor. Created with BioRender.com (figure created on 27 April 2023)
